Organism: Homo sapiens
Source: CollecTRI2
Regulator class: DNA-binding transcription factor
Content: signed links from curated resources and from text mining of abstracts (ExTRI2); counts in brackets are statements of an increase or a decrease

Activated targets (44):
- BAK1 (BCL2 antagonist/killer 1): ExTRI2; PMID 28098878
- BDNF (brain derived neurotrophic factor): ExTRI2 (6 up, 0 down); PMID 29867393, 36473844, 37146791, 29459824
- CALCA (calcitonin related polypeptide alpha): ExTRI2; PMID 14707069
- CASP3 (caspase 3): ExTRI2; PMID 31081063
- CAT (catalase): ExTRI2, TRRUST (2 up, 0 down); PMID 1906159
- CBLB (Cbl proto-oncogene B): ExTRI2; PMID 15834410
- CCND3 (cyclin D3): ExTRI2; PMID 36317452
- CDKN1A (cyclin dependent kinase inhibitor 1A): ExTRI2; PMID 28098878
- CEBPB (CCAAT enhancer binding protein beta): ExTRI2; PMID 25535333
- CXCL8 (C-X-C motif chemokine ligand 8): ExTRI2 (3 up, 0 down); PMID 25633035
- CYP19A1 (cytochrome P450 family 19 subfamily A member 1): ExTRI2; PMID 23485457
- DEFB4A (defensin beta 4A): ExTRI2; PMID 37725983
- DNM1L (dynamin 1L): ExTRI2; PMID 34187517
- FASLG (Fas ligand): ExTRI2, TFactS, NTNU Curated (21 up, 1 down); PMID 10508276, 11397794, 9632757, 28098878, 10755616, 15173177, 15171706, 11745351 and 4 more
- GABRA4 (gamma-aminobutyric acid type A receptor subunit alpha4): ExTRI2, GEREDB (4 up, 0 down); PMID 20670676, 16091474, 16901909
- GADD45B (growth arrest and DNA damage inducible beta): ExTRI2; PMID 32796959
- HDAC6 (histone deacetylase 6): ExTRI2; PMID 38176167, 34234781
- HTR2A (5-hydroxytryptamine receptor 2A): ExTRI2 (2 up, 0 down); PMID 35001075, 25857407
- IGKV1D-27 (immunoglobulin kappa variable 1D-27 (pseudogene)): ExTRI2; PMID 16091474
- IL4 (interleukin 4): CytReg; PMID 19915002
- IL6 (interleukin 6): ExTRI2 (4 up, 0 down); PMID 25633035, 34243729
- LTBP3 (latent transforming growth factor beta binding protein 3): ExTRI2; PMID 27911796
- MCL1 (MCL1 apoptosis regulator, BCL2 family member): ExTRI2 (2 up, 0 down); PMID 37999751
- NAB2 (NGFI-A binding protein 2): ExTRI2, TRRUST, SIGNOR, GEREDB, DoRothEA_A (12 up, 5 down); PMID 20506119, 18203138, 15171706, 36849419
- NGFR (nerve growth factor receptor): ExTRI2; PMID 17916431, 29459824
- NTF3 (neurotrophin 3): ExTRI2; PMID 11978828
- PAX7 (paired box 7): ExTRI2; PMID 31734897
- PKP2 (plakophilin 2): ExTRI2; PMID 32000032
- PPARGC1A (PPARG coactivator 1 alpha): ExTRI2; PMID 34187517, 27939396
- PPP3CA (protein phosphatase 3 catalytic subunit alpha): ExTRI2; PMID 33228785
- PRL (prolactin): GEREDB; PMID 2285405
- PTGS2 (prostaglandin-endoperoxide synthase 2): ExTRI2; PMID 34243729
- RELA (RELA proto-oncogene, NF-kB subunit): ExTRI2; PMID 34038062
- RELN (reelin): ExTRI2; PMID 33113163
- SERPINA4 (serpin family A member 4): ExTRI2 (2 up, 0 down); PMID 23485457
- SMPD1 (sphingomyelin phosphodiesterase 1): ExTRI2; PMID 26809095
- SOCS1 (suppressor of cytokine signaling 1): ExTRI2; PMID 23021953
- SOCS3 (suppressor of cytokine signaling 3): ExTRI2 (2 up, 0 down); PMID 32796959, 23021953
- STIM1 (stromal interaction molecule 1): ExTRI2; PMID 27528628
- TGFB1 (transforming growth factor beta 1): ExTRI2 (4 up, 0 down); PMID 23904169, 33011290
- TGFB3 (transforming growth factor beta 3): ExTRI2 (3 up, 0 down); PMID 27911796, 29535721
- TNFSF11 (TNF superfamily member 11): ExTRI2; PMID 17371958
- VEGFA (vascular endothelial growth factor A): ExTRI2; PMID 19965691
- ZFP36 (ZFP36 zinc finger CCCH-type): ExTRI2; PMID 32796959

Repressed targets (10):
- IFNGR1 (interferon gamma receptor 1): ExTRI2 (0 up, 2 down); PMID 23935197
- BCL2L1 (BCL2 like 1): ExTRI2, GEREDB (1 up, 1 down); PMID 15210792
- IFNG (interferon gamma): ExTRI2; PMID 18209054
- SORT1 (sortilin 1): ExTRI2; PMID 36150456
- EGR1 (early growth response 1): ExTRI2, GEREDB (0 up, 2 down); PMID 18203138
- IL1B (interleukin 1 beta): ExTRI2 (1 up, 1 down); PMID 34243729, 34038062
- ITGA2 (integrin subunit alpha 2): ExTRI2; PMID 27067054
- EGR2 (early growth response 2): ExTRI2; PMID 20506119, 18203138
- TNF (tumor necrosis factor): ExTRI2 (1 up, 1 down); PMID 34243729, 34038062
- HAND2 (heart and neural crest derivatives expressed 2): ExTRI2 (1 up, 1 down); PMID 36317452

Targets with no sign in the literature, given a positive sign by the database's default rules (24):
- MSN (moesin): ExTRI2; PMID 30955841
- GRIN2B (glutamate ionotropic receptor NMDA type subunit 2B): ExTRI2; PMID 17692471
- MYCN (MYCN proto-oncogene, bHLH transcription factor): ExTRI2; PMID 38176167
- CISH (cytokine inducible SH2 containing protein): ExTRI2; PMID 24058814
- FOSB (FosB proto-oncogene, AP-1 transcription factor subunit): ExTRI2; PMID 25995477
- ARC (activity regulated cytoskeleton associated protein): ExTRI2, NTNU Curated; PMID 16287845, 26474411
- FXN (frataxin): NTNU Curated; PMID 20808827
- BATF (basic leucine zipper ATF-like transcription factor): ExTRI2; PMID 24058814
- SPINT1 (serine peptidase inhibitor, Kunitz type 1): TFactS
- MRGPRF (MAS related GPR family member F): ExTRI2; PMID 20861250
- CREB1 (cAMP responsive element binding protein 1): ExTRI2; PMID 25995477
- MIR146B (microRNA 146b): ExTRI2; PMID 36150456
- CAMK2A (calcium/calmodulin dependent protein kinase II alpha): ExTRI2; PMID 25995477
- TREM1 (triggering receptor expressed on myeloid cells 1): ExTRI2; PMID 21421043
- TYROBP (transmembrane immune signaling adaptor TYROBP): ExTRI2; PMID 21421043
- FGF2 (fibroblast growth factor 2): ExTRI2; PMID 19706684
- GRIN1 (glutamate ionotropic receptor NMDA type subunit 1): ExTRI2; PMID 22035109
- NOTCH1 (notch receptor 1): ExTRI2; PMID 24743148
- NR4A2 (nuclear receptor subfamily 4 group A member 2): ExTRI2; PMID 25995477
- SPRY1 (sprouty RTK signaling antagonist 1): ExTRI2, TRRUST; PMID 21826097, 23166773
- BCL6 (BCL6 transcription repressor): ExTRI2; PMID 25979336
- CD69 (CD69 molecule): TFactS
- CTSL (cathepsin L): TFactS
- SIRT1 (sirtuin 1): ExTRI2; PMID 25995477

Regulator: EGR3 (early growth response 3)
